The biosynthesis of lycopodium alkaloids
Biosynthesis of plant neuroactive alkaloids treating Alzheimer’s disease. Quanyu Yin, et al. Front Pharmacol. 2025;16(NA). PMC11835862, F1

Schematic illustration of the biosynthesis of lycopodium alkaloids. Biosynthetic pathway of huperzine A (HupA). PtLDC, lycine decarboxylase; PtCAO, copper amine oxidase; PtPKS, piperidyl ketide synthase; PtSDR, short-chain dehydrogenase/reductase; PtCAT, acetyltransferase; PtCAL, alpha-carbonic anhydrases-like; 2OGD-1, 2-oxoglutarate-dependent dioxygenase 1; 2OGD-2, 2-oxoglutarate-dependent dioxygenase 2; 2OGD-3, 2-oxoglutarate-dependent dioxygenase 3; 2OGD-4, 2-oxoglutarate-dependent dioxygenase 4; 2OGD-5, 2-oxoglutarate-dependent dioxygenase 5
